Curated chemical-gene interactions, Comparative Toxicogenomics Database
Organism: Homo sapiens

The compound results in increased expression of mRNA:
- ACOX1, LIPC, LIPE (PMID 23150725)

The compound results in increased activity of protein:
- PPARG (PMID 23150725)

Compound: chiglitazar (MeSH C515629)
